GOLGA8G (Homo sapiens): relations recorded in Comparative Toxicogenomics Database

GOLGA8G is affected by progesterone [PMID 18070364].